HOXD10
Type: protein
Organism: Homo sapiens
Identifier: P28358
Protein name: Homeobox protein Hox-D10

Curated causal relations that act on it:
- HMGB1 (High mobility group protein B1) up-regulates the activity of HOXD10 by binding.
  Evidence (PMID 8890171; in vitro; 2): We show that HMG1 interacts with proteins encoded by the HOX gene family by establishing protein-protein contacts between the HMG box domains and the HOX homeodomain. HMG1 enhances, in a dose-dependent fashion, the sequence-specific DNA binding activity in vitro, and the transcriptional activation in a co-transfection assay in vivo, of the HOXD9 protein.
- POU2F1 (POU domain, class 2, transcription factor 1) increases the expression of HOXD10 by transcriptional regulation (indirect).
  Evidence (PMID 25301728; Homo sapiens): Knockdown of pou2f1 significantly reduced expression of hoxd10 and d11